Relations of Homo sapiens RPS10P11 in Comparative Toxicogenomics Database, through Pathway Commons

RPS10P11 is affected by chloropicrin [PMID 26352163, 28476498]; temozolomide [PMID 31758290].